Hypertension Induced by VEGF Signaling Pathway Inhibition: Mechanisms and Potential Use as a Biomarker
Hypertension Induced by VEGF Signaling Pathway Inhibition: Mechanisms and Potential Use as a Biomarker. Emily S. Robinson, et al. Semin Nephrol. ;30(6):591-601. PMC3058726, Figure 3

A. VEGF in the circulation binds to VEGFR-2 expressed on endothelial cells, triggering the production of NO by activation of eNOS. NO acts in a paracrine fashion on adjacent vascular smooth muscle cells (VSMC), where it activates soluble guanylate cyclase (sGC) to produce cGMP, which causes VSMC relaxation. B. Activation of VEGFR-2 on endothelial cells activates multiple downstream signaling pathways, including both SRC and PI3k. This results in activation of the kinase Akt, which directly phosphorylates and activates eNOS. Resulting NO binds to sGC in adjacent VSMC, increasing cGMP and causing vasodilation mediated by cGMP-dependent kinases (not shown). VEGFR-2 activation also activates phospholipase C (PLC), which triggers a signaling cascade resulting in the transcriptional activation of cyclooxygenase-2 (COX-2), which produces vasodilatory prostacyclin (PGI2), contributing to the vasodilatory reponse.
